Reaction: H2O + Linoleoyl-CoA <-> Coenzyme A + Linoleate (SABIO-RK)

Homo sapiens: palmitoyl-CoA hydrolase (EC 3.1.2.2), THEM5 (Q8N1Q8). Source: Acyl coenzyme A thioesterase Them5/Acot15 is involved in cardiolipin remodeling and fatty liver development (PMID 22586271).
  H2O + Linoleoyl-CoA => Linoleate + Coenzyme A; tissue liver; rate law Michaelis-Menten; recombinant; pH 7.5, 37 °C; concentration(Linoleoyl-CoA) 1e-06 to 0.0002 M, Km(Linoleoyl-CoA) 4.2e-06 M, kcat 12.2 s^-1, kcat/Km(Linoleoyl-CoA) 2.9e+06 M^-1 s^-1
Homo sapiens: acyl-CoA hydrolase (EC 3.1.2.20), ACOT13 (Q9NPJ3). Source: The mechanisms of human hotdog-fold thioesterase 2 (hTHEM2) substrate recognition and catalysis illuminated by a structure and function based analysis (PMID 19170545).
  H2O + Linoleoyl-CoA => Coenzyme A + Linoleate; rate law Michaelis-Menten; recombinant; pH 7.5, 25 °C; Km(Linoleoyl-CoA) 0.00031 ± 4e-05 M, kcat 0.017 ± 0.001 s^-1, kcat/Km(Linoleoyl-CoA) 54 M^-1 s^-1
Mus musculus: palmitoyl-CoA hydrolase (EC 3.1.2.2), Acot1 (O55137). Source: The peroxisome proliferator-induced cytosolic type I acyl-CoA thioesterase (CTE-I) is a serine-histidine-aspartic acid alpha /beta hydrolase (PMID 11694534).
  H2O + Linoleoyl-CoA => Coenzyme A + Linoleate; tissue liver; recombinant; concentration(Linoleoyl-CoA) 0 to 1e-05 M, Vmax 5.267e-06 mol s^-1 g^-1, Km(Linoleoyl-CoA) 4.5e-06 M
Mus musculus: palmitoyl-CoA hydrolase (EC 3.1.2.2), Acot5 (Q6Q2Z6). Source: Molecular cloning and characterization of two mouse peroxisome proliferator-activated receptor alpha (PPARalpha)-regulated peroxisomal acyl-CoA thioesterases (PMID 15007068).
  H2O + Linoleoyl-CoA => Coenzyme A + Linoleate; tissue liver; recombinant; pH 7.4; Vmax 2.833e-06 mol s^-1 g^-1, Km(Linoleoyl-CoA) 3.25e-05 M, concentration(Linoleoyl-CoA) 0 to 2.5e-05 M
Mus musculus: palmitoyl-CoA hydrolase (EC 3.1.2.2), Acot3 (Q9QYR7). Source: Molecular cloning and characterization of two mouse peroxisome proliferator-activated receptor alpha (PPARalpha)-regulated peroxisomal acyl-CoA thioesterases (PMID 15007068).
  Linoleoyl-CoA + H2O => Linoleate + Coenzyme A; tissue liver; recombinant; pH 7.4; Vmax 1.05e-05 mol s^-1 g^-1, Km(Linoleoyl-CoA) 2.6e-06 M, concentration(Linoleoyl-CoA) 0 to 2.5e-05 M